One subsystem of Feist2007_EcMetabol_flux2 (BioModels MODEL3023641273), a genome-scale metabolic model of Escherichia coli: 307 reactions and 232 genes (part 1 of 3).

1. 1 2 diacylglycerol transport via flipping periplasm to cytoplasm n C120
   1 2 Diacyl sn glycerol didodecanoyl n C120 [periplasm] -> 1 2 Diacyl sn glycerol didodecanoyl n C120 [cytosol]

2. 1 2 diacylglycerol transport via flipping periplasm to cytoplasm n C140
   1 2 Diacyl sn glycerol ditetradecanoyl n C140 [periplasm] -> 1 2 Diacyl sn glycerol ditetradecanoyl n C140 [cytosol]

3. 1 2 diacylglycerol transport via flipping periplasm to cytoplasm n C141
   1 2 Diacyl sn glycerol ditetradec 7 enoyl n C141 [periplasm] -> 1 2 Diacyl sn glycerol ditetradec 7 enoyl n C141 [cytosol]

4. 1 2 diacylglycerol transport via flipping periplasm to cytoplasm n C160
   1 2 Diacyl sn glycerol dihexadecanoyl n C160 [periplasm] -> 1 2 Diacyl sn glycerol dihexadecanoyl n C160 [cytosol]

5. 1 2 diacylglycerol transport via flipping periplasm to cytoplasm n C161
   1 2 Diacyl sn glycerol dihexadec 9 enoyl n C161 [periplasm] -> 1 2 Diacyl sn glycerol dihexadec 9 enoyl n C161 [cytosol]

6. 1 2 diacylglycerol transport via flipping periplasm to cytoplasm n C180
   1 2 Diacyl sn glycerol dioctadecanoyl n C180 [periplasm] -> 1 2 Diacyl sn glycerol dioctadecanoyl n C180 [cytosol]

7. 1 2 diacylglycerol transport via flipping periplasm to cytoplasm n C181
   1 2 Diacyl sn glycerol dioctadec 11 enoyl n C181 [periplasm] -> 1 2 Diacyl sn glycerol dioctadec 11 enoyl n C181 [cytosol]

8. R Propane 1 2 diol facilitated transport periplasm
   R Propane 1 2 diol [periplasm] <-> R Propane 1 2 diol [cytosol]

9. S Propane 1 2 diol facilitated transport periplasm
   S Propane 1 2 diol [periplasm] <-> S Propane 1 2 diol [cytosol]

10. 1 4 alpha D glucan transport via ABC system periplasm
   ATP [cytosol] + H2O [cytosol] + 1 4 alpha D glucan [periplasm] -> 1 4 alpha D glucan [cytosol] + ADP [cytosol] + H [cytosol] + Phosphate [cytosol]
   Genes: malE and malF and malG and malK Closed in the default model.

11. 2 3 diaminopropionate transport in via proton symport
   2 3 diaminopropionate [periplasm] + H [periplasm] -> 2 3 diaminopropionate [cytosol] + H [cytosol]

12. 2 Acyl sn glycero 3 phosphatidate n C120 transporter via facilitated diffusion periplasm
   2 dodecanoyl sn glycerol 3 phosphate [periplasm] -> 2 dodecanoyl sn glycerol 3 phosphate [cytosol]
   Genes: lplT

13. 2 Acyl sn glycero 3 phosphatidate n C140 transporter via facilitated diffusion periplasm
   2 tetradecanoyl sn glycerol 3 phosphate [periplasm] -> 2 tetradecanoyl sn glycerol 3 phosphate [cytosol]
   Genes: lplT

14. 2 Acyl sn glycero 3 phosphatidate n C141 transporter via facilitated diffusion periplasm
   2 tetradec 7 enoyl sn glycerol 3 phosphate [periplasm] -> 2 tetradec 7 enoyl sn glycerol 3 phosphate [cytosol]
   Genes: lplT

15. 2 Acyl sn glycero 3 phosphatidate n C160 transporter via facilitated diffusion periplasm
   2 hexadecanoyl sn glycerol 3 phosphate [periplasm] -> 2 hexadecanoyl sn glycerol 3 phosphate [cytosol]
   Genes: lplT

16. 2 Acyl sn glycero 3 phosphatidate n C161 transporter via facilitated diffusion periplasm
   2 hexadec 9 enoyl sn glycerol 3 phosphate [periplasm] -> 2 hexadec 9 enoyl sn glycerol 3 phosphate [cytosol]
   Genes: lplT

17. 2 Acyl sn glycero 3 phosphatidate n C180 transporter via facilitated diffusion periplasm
   2 octadecanoyl sn glycerol 3 phosphate [periplasm] -> 2 octadecanoyl sn glycerol 3 phosphate [cytosol]
   Genes: lplT

18. 2 Acyl sn glycero 3 phosphatidate n C181 transporter via facilitated diffusion periplasm
   2 octadec 11 enoyl sn glycerol 3 phosphate [periplasm] -> 2 octadec 11 enoyl sn glycerol 3 phosphate [cytosol]
   Genes: lplT

19. 2 Acyl sn glycero 3 phosphoethanolamine n C120 transporter via facilitated diffusion periplasm
   2 Acyl sn glycero 3 phosphoethanolamine n C120 [periplasm] -> 2 Acyl sn glycero 3 phosphoethanolamine n C120 [cytosol]
   Genes: lplT

20. 2 Acyl sn glycero 3 phosphoethanolamine n C140 transporter via facilitated diffusion periplasm
   2 Acyl sn glycero 3 phosphoethanolamine n C140 [periplasm] -> 2 Acyl sn glycero 3 phosphoethanolamine n C140 [cytosol]
   Genes: lplT

21. 2 Acyl sn glycero 3 phosphoethanolamine n C141 transporter via facilitated diffusion periplasm
   2 Acyl sn glycero 3 phosphoethanolamine n C141 [periplasm] -> 2 Acyl sn glycero 3 phosphoethanolamine n C141 [cytosol]
   Genes: lplT

22. 2 Acyl sn glycero 3 phosphoethanolamine n C160 transporter via facilitated diffusion periplasm
   2 Acyl sn glycero 3 phosphoethanolamine n C160 [periplasm] -> 2 Acyl sn glycero 3 phosphoethanolamine n C160 [cytosol]
   Genes: lplT

23. 2 Acyl sn glycero 3 phosphoethanolamine n C161 transporter via facilitated diffusion periplasm
   2 Acyl sn glycero 3 phosphoethanolamine n C161 [periplasm] -> 2 Acyl sn glycero 3 phosphoethanolamine n C161 [cytosol]
   Genes: lplT

24. 2 Acyl sn glycero 3 phosphoethanolamine n C180 transporter via facilitated diffusion periplasm
   2 Acyl sn glycero 3 phosphoethanolamine n C180 [periplasm] -> 2 Acyl sn glycero 3 phosphoethanolamine n C180 [cytosol]
   Genes: lplT

25. 2 Acyl sn glycero 3 phosphoethanolamine n C181 transporter via facilitated diffusion periplasm
   2 Acyl sn glycero 3 phosphoethanolamine n C181 [periplasm] -> 2 Acyl sn glycero 3 phosphoethanolamine n C181 [cytosol]
   Genes: lplT

26. 2 Acyl sn glycero 3 phosphoglycerol n C120 transporter via facilitated diffusion periplasm
   2 Acyl sn glycero 3 phosphoglycerol n C120 [periplasm] -> 2 Acyl sn glycero 3 phosphoglycerol n C120 [cytosol]
   Genes: lplT

27. 2 Acyl sn glycero 3 phosphoglycerol n C140 transporter via facilitated diffusion periplasm
   2 Acyl sn glycero 3 phosphoglycerol n C140 [periplasm] -> 2 Acyl sn glycero 3 phosphoglycerol n C140 [cytosol]
   Genes: lplT

28. 2 Acyl sn glycero 3 phosphoglycerol n C141 transporter via facilitated diffusion periplasm
   2 Acyl sn glycero 3 phosphoglycerol n C141 [periplasm] -> 2 Acyl sn glycero 3 phosphoglycerol n C141 [cytosol]
   Genes: lplT

29. 2 Acyl sn glycero 3 phosphoglycerol n C160 transporter via facilitated diffusion periplasm
   2 Acyl sn glycero 3 phosphoglycerol n C160 [periplasm] -> 2 Acyl sn glycero 3 phosphoglycerol n C160 [cytosol]
   Genes: lplT

30. 2 Acyl sn glycero 3 phosphoglycerol n C161 transporter via facilitated diffusion periplasm
   2 Acyl sn glycero 3 phosphoglycerol n C161 [periplasm] -> 2 Acyl sn glycero 3 phosphoglycerol n C161 [cytosol]
   Genes: lplT

31. 2 Acyl sn glycero 3 phosphoglycerol n C180 transporter via facilitated diffusion periplasm
   2 Acyl sn glycero 3 phosphoglycerol n C180 [periplasm] -> 2 Acyl sn glycero 3 phosphoglycerol n C180 [cytosol]
   Genes: lplT

32. 2 Acyl sn glycero 3 phosphoglycerol n C181 transporter via facilitated diffusion periplasm
   2 Acyl sn glycero 3 phosphoglycerol n C181 [periplasm] -> 2 Acyl sn glycero 3 phosphoglycerol n C181 [cytosol]
   Genes: lplT

33. 5 Dehydro D gluconate transport via proton symport reversible periplasm
   5 Dehydro D gluconate [periplasm] + H [periplasm] <-> 5 Dehydro D gluconate [cytosol] + H [cytosol]
   Genes: idnT

34. acetoacetate transport via proton symport periplasm
   Acetoacetate [periplasm] + H [periplasm] <-> Acetoacetate [cytosol] + H [cytosol]
   Genes: atoE

35. acetaldehyde reversible transport periplasm
   Acetaldehyde [periplasm] <-> Acetaldehyde [cytosol]
   Genes: none (spontaneous)

36. N Acetyl D glucosamine transport via PEPPyr PTS periplasm
   Phosphoenolpyruvate [cytosol] + N Acetyl D glucosamine [periplasm] -> N Acetyl D glucosamine 6 phosphate [cytosol] + Pyruvate [cytosol]
   Genes: (crr and ptsG and ptsH and ptsI) or (nagE and ptsH and ptsI)

37. pyruvate reversible transport via proton symport periplasm
   H [periplasm] + Pyruvate [periplasm] <-> H [cytosol] + Pyruvate [cytosol]

38. N acetyl D mannosamine transport via PTS periplasm
   Phosphoenolpyruvate [cytosol] + N Acetyl D mannosamine [periplasm] -> N Acetyl D mannosamine 6 phosphate [cytosol] + Pyruvate [cytosol]
   Genes: manX and manY and manZ and ptsH and ptsI

39. N acetylmuramate transport via PEPPyr PTS periplasm
   Phosphoenolpyruvate [cytosol] + N Acetylmuramate [periplasm] -> N acetylmuramate 6 phosphate [cytosol] + Pyruvate [cytosol]
   Genes: crr and murP and ptsH and ptsI

40. N acetylneuraminate proton symport periplasm
   N Acetylneuraminate [periplasm] + H [periplasm] -> N Acetylneuraminate [cytosol] + H [cytosol]
   Genes: nanT

41. O Acetyl L serine export via facilitated transport
   O Acetyl L serine [cytosol] -> O Acetyl L serine [periplasm]
   Genes: eamB or eamA

42. acetate reversible transport via proton symport periplasm
   Acetate [periplasm] + H [periplasm] <-> Acetate [cytosol] + H [cytosol]

43. NaAcetate symport periplasm
   Acetate [periplasm] + Sodium [periplasm] -> Acetate [cytosol] + Sodium [cytosol]
   Genes: actP

44. adenine transport via proton symport reversible periplasm
   Adenine [periplasm] + H [periplasm] <-> Adenine [cytosol] + H [cytosol]
   Genes: xanP

45. adenosine transport in via proton symport periplasm
   Adenosine [periplasm] + H [periplasm] -> Adenosine [cytosol] + H [cytosol]
   Genes: nupG or nupC

46. adenosine transport in via proton symport reversible periplasm
   Adenosine [periplasm] + H [periplasm] <-> Adenosine [cytosol] + H [cytosol]
   Genes: xapB

47. Adenosylcobalamin transport via ABC system periplasm
   ATP [cytosol] + H2O [cytosol] + Adenosylcobalamin [periplasm] -> Adenosylcobalamin [cytosol] + ADP [cytosol] + H [cytosol] + Phosphate [cytosol]
   Genes: btuC and btuD and btuF

48. 2 oxoglutarate reversible transport via symport periplasm
   2 Oxoglutarate [periplasm] + H [periplasm] <-> 2 Oxoglutarate [cytosol] + H [cytosol]
   Genes: kgtP

49. D alanyl D alanine DalaDala transport via ABC system periplasm
   ATP [cytosol] + H2O [cytosol] + D Alanyl D alanine [periplasm] -> ADP [cytosol] + D Alanyl D alanine [cytosol] + H [cytosol] + Phosphate [cytosol]
   Genes: (ddpA and ddpB and ddpC and ddpD and ddpF) or (dppA and dppB and dppC and dppD and dppF)

50. L alanine transport via ABC system periplasm
   ATP [cytosol] + H2O [cytosol] + L Alanine [periplasm] -> ADP [cytosol] + L Alanine [cytosol] + H [cytosol] + Phosphate [cytosol]
   Genes: livF and livG and livH and livJ and livM

51. L alanine transport in via proton symport periplasm
   L Alanine [periplasm] + H [periplasm] -> L Alanine [cytosol] + H [cytosol]
   Genes: cycA

52. L alanine transport in via sodium symport periplasm
   L Alanine [periplasm] + Sodium [periplasm] -> L Alanine [cytosol] + Sodium [cytosol]
   Genes: yaaJ

53. allantoin transport in via proton symport periplasm
   Allantoin [periplasm] + H [periplasm] <-> Allantoin [cytosol] + H [cytosol]
   Genes: allW

54. D allose transport via ABC system periplasm
   ATP [cytosol] + H2O [cytosol] + D Allose [periplasm] -> ADP [cytosol] + D Allose [cytosol] + H [cytosol] + Phosphate [cytosol]
   Genes: alsA and alsB and alsC

55. aerobactin transport via ABC system periplasm
   ATP [cytosol] + H2O [cytosol] + Aerobactin [periplasm] -> ADP [cytosol] + Aerobactin [cytosol] + H [cytosol] + Phosphate [cytosol]
   Genes: fhuB and fhuC and fhuD

56. L ascorbate transport via PEPPyr PTS periplasm
   Phosphoenolpyruvate [cytosol] + L Ascorbate [periplasm] -> L ascorbate 6 phosphate [cytosol] + Pyruvate [cytosol]
   Genes: ptsH and ptsI and ulaC and ulaB and ulaA

57. L asparagine transport via ABC system periplasm
   ATP [cytosol] + H2O [cytosol] + L Asparagine [periplasm] -> ADP [cytosol] + L Asparagine [cytosol] + H [cytosol] + Phosphate [cytosol]

58. L asparagine reversible transport via proton symport periplasm
   L Asparagine [periplasm] + H [periplasm] <-> L Asparagine [cytosol] + H [cytosol]
   Genes: ansP

59. arsenite efflux via ATP hydrolysis periplasm, EC 3.6.3.16
   arsenite [cytosol] + ATP [cytosol] + H2O [cytosol] -> ADP [cytosol] + H [cytosol] + Phosphate [cytosol] + arsenite [periplasm]
   Genes: arsB

60. L aspartate transport via ABC system periplasm, EC 3.6.3.21
   ATP [cytosol] + H2O [cytosol] + L Aspartate [periplasm] -> ADP [cytosol] + L Aspartate [cytosol] + H [cytosol] + Phosphate [cytosol]
   Genes: gltI and gltJ and gltK and gltL

61. Aspartate transport via proton symport 2 H periplasm
   L Aspartate [periplasm] + 2 H [periplasm] -> L Aspartate [cytosol] + 2 H [cytosol]
   Genes: dctA Closed in the default model.

62. L asparate transport via proton symport 3 H periplasm
   L Aspartate [periplasm] + 3 H [periplasm] -> L Aspartate [cytosol] + 3 H [cytosol]
   Genes: dcuA or dcuB

63. L aspartate transport in via proton symport periplasm
   L Aspartate [periplasm] + H [periplasm] -> L Aspartate [cytosol] + H [cytosol]
   Genes: gltP

64. beta alanine transport in via proton symport periplasm
   beta Alanine [periplasm] + H [periplasm] -> beta Alanine [cytosol] + H [cytosol]
   Genes: cycA

65. butanesulfonate transport via ABC system periplasm
   ATP [cytosol] + H2O [cytosol] + butanesulfonate [periplasm] -> ADP [cytosol] + butanesulfonate [cytosol] + H [cytosol] + Phosphate [cytosol]
   Genes: (ssuA and ssuB and ssuC) or (tauA and tauB and tauC)

66. Butyrate transport via proton symport reversible periplasm
   Butyrate n C40 [periplasm] + H [periplasm] <-> Butyrate n C40 [cytosol] + H [cytosol]
   Genes: atoE

67. Cobinamide transport via ABC system uptake periplasm, EC 3.6.3.33
   ATP [cytosol] + H2O [cytosol] + Cobinamide [periplasm] -> ADP [cytosol] + Cobinamide [cytosol] + H [cytosol] + Phosphate [cytosol]
   Genes: btuC and btuD and btuF

68. Cob 1 alamin transport via ABC system periplasm, EC 3.6.3.33
   ATP [cytosol] + H2O [cytosol] + Cob I alamin [periplasm] -> ADP [cytosol] + Cob I alamin [cytosol] + H [cytosol] + Phosphate [cytosol]
   Genes: btuC and btuD and btuF

69. L Cysteinylglycine Cys Gly transport via ABC system periplasm
   ATP [cytosol] + H2O [cytosol] + Cys Gly [periplasm] -> ADP [cytosol] + Cys Gly [cytosol] + H [cytosol] + Phosphate [cytosol]
   Genes: dppA and dppB and dppC and dppD and dppF

70. choline transport via ABC system periplasm
   ATP [cytosol] + H2O [cytosol] + Choline [periplasm] -> ADP [cytosol] + Choline [cytosol] + H [cytosol] + Phosphate [cytosol]
   Genes: yehW and yehX and yehY and osmF

71. choline transport via proton symport periplasm
   Choline [periplasm] + H [periplasm] -> Choline [cytosol] + H [cytosol]
   Genes: betT or yeaV

72. CO2 transporter via diffusion periplasm
   CO2 [periplasm] <-> CO2 [cytosol]
   Genes: none (spontaneous)

73. coprogen transport via ABC system periplasm
   ATP [cytosol] + H2O [cytosol] + coprogen [periplasm] -> ADP [cytosol] + coprogen [cytosol] + H [cytosol] + Phosphate [cytosol]
   Genes: fhuB and fhuC and fhuD

74. L carnitine transport via ABC system periplasm
   ATP [cytosol] + H2O [cytosol] + L Carnitine [periplasm] -> ADP [cytosol] + L Carnitine [cytosol] + H [cytosol] + Phosphate [cytosol]
   Genes: proV and proW and proX

75. L carnitine outward transport H antiport
   L Carnitine [periplasm] + H [periplasm] <-> L Carnitine [cytosol] + H [cytosol]
   Genes: proP

76. Carnitinebutyrobetaine antiporter periplasm
   gamma butyrobetaine [cytosol] + L Carnitine [periplasm] -> L Carnitine [cytosol] + gamma butyrobetaine [periplasm]
   Genes: caiT Closed in the default model.

77. cytosine transport in via proton symport periplasm
   Cytosine [periplasm] + H [periplasm] -> Cytosine [cytosol] + H [cytosol]
   Genes: codB

78. crotonobetaine transport via ABC system periplasm
   ATP [cytosol] + H2O [cytosol] + crotonobetaine [periplasm] -> ADP [cytosol] + crotonobetaine [cytosol] + H [cytosol] + Phosphate [cytosol]
   Genes: proV and proW and proX

79. cronobetaine outward transport H antiport
   crotonobetaine [periplasm] + H [periplasm] <-> crotonobetaine [cytosol] + H [cytosol]
   Genes: proP

80. Cyanate transport via proton symport periplasm
   Cyanate CNO [periplasm] + H [periplasm] -> Cyanate CNO [cytosol] + H [cytosol]
   Genes: cynX

81. D cysteine uptake via ABC system periplasm
   ATP [cytosol] + H2O [cytosol] + D Cysteine [periplasm] -> ADP [cytosol] + D Cysteine [cytosol] + H [cytosol] + Phosphate [cytosol]

82. cytidine transport in via proton symport periplasm
   Cytidine [periplasm] + H [periplasm] -> Cytidine [cytosol] + H [cytosol]
   Genes: nupG or nupC

83. cytidine transport in via proton symport reversible periplasm
   Cytidine [periplasm] + H [periplasm] <-> Cytidine [cytosol] + H [cytosol]
   Genes: xapB

84. deoxyadenosine transport in via proton symport periplasm
   Deoxyadenosine [periplasm] + H [periplasm] -> Deoxyadenosine [cytosol] + H [cytosol]
   Genes: nupC or nupG

85. D alanine transport in via proton symport periplasm
   D Alanine [periplasm] + H [periplasm] -> D Alanine [cytosol] + H [cytosol]
   Genes: cycA

86. M diaminopimelic acid ABC transport periplasm
   ATP [cytosol] + H2O [cytosol] + meso 2 6 Diaminoheptanedioate [periplasm] -> meso 2 6 Diaminoheptanedioate [cytosol] + ADP [cytosol] + H [cytosol] + Phosphate [cytosol]

87. deoxycytidine transport in via proton symport periplasm
   Deoxycytidine [periplasm] + H [periplasm] -> Deoxycytidine [cytosol] + H [cytosol]
   Genes: nupG or nupC

88. 2 dehydro 3 deoxy D gluconate transport via proton symport reversible periplasm
   2 Dehydro 3 deoxy D gluconate [periplasm] + H [periplasm] <-> 2 Dehydro 3 deoxy D gluconate [cytosol] + H [cytosol]
   Genes: kdgT

89. deoxyguanosine transport in via proton symport periplasm
   Deoxyguanosine [periplasm] + H [periplasm] -> Deoxyguanosine [cytosol] + H [cytosol]
   Genes: nupG

90. Dihydroxyacetone transport via facilitated diffusion periplasm
   Dihydroxyacetone [periplasm] <-> Dihydroxyacetone [cytosol]

91. deoxyinosine transport in via proton symport periplasm
   Deoxyinosine [periplasm] + H [periplasm] -> Deoxyinosine [cytosol] + H [cytosol]
   Genes: nupG

92. D serine transport in via proton symport periplasm
   H [periplasm] + D Serine [periplasm] -> H [cytosol] + D Serine [cytosol]
   Genes: cycA

93. deoxyuridine transport in via proton symport periplasm
   Deoxyuridine [periplasm] + H [periplasm] -> Deoxyuridine [cytosol] + H [cytosol]
   Genes: nupC or nupG

94. D lactate transport via proton symport periplasm
   H [periplasm] + D Lactate [periplasm] <-> H [cytosol] + D Lactate [cytosol]
   Genes: lldP or glcA

95. ethanolamine transport in via proton symport
   Ethanolamine [periplasm] + H [periplasm] -> Ethanolamine [cytosol] + H [cytosol]

96. ethanesulfonate transport via ABC system periplasm
   ATP [cytosol] + H2O [cytosol] + ethanesulfonate [periplasm] -> ADP [cytosol] + ethanesulfonate [cytosol] + H [cytosol] + Phosphate [cytosol]
   Genes: ssuA and ssuB and ssuC

97. ethanol reversible transport via proton symport periplasm
   Ethanol [periplasm] + H [periplasm] <-> Ethanol [cytosol] + H [cytosol]

98. Fructose 6 phosphate transport via phosphate antiport periplasm
   2 Phosphate [cytosol] + D Fructose 6 phosphate [periplasm] -> D Fructose 6 phosphate [cytosol] + 2 Phosphate [periplasm]
   Genes: uhpT Closed in the default model.

99. formaldehyde transport via diffusion periplasm
   Formaldehyde [periplasm] <-> Formaldehyde [cytosol]
   Genes: none (spontaneous)

100. enterochelin transport secretion
   Enterochelin [cytosol] + H [periplasm] -> H [cytosol] + Enterochelin [periplasm]
   Genes: entS

101. Fructoselysine transport via proton symport periplasm
   fructoselysine [periplasm] + H [periplasm] -> fructoselysine [cytosol] + H [cytosol]
   Genes: frlA

102. D fructuronate transport via proton symport reversible periplasm
   D Fructuronate [periplasm] + H [periplasm] <-> D Fructuronate [cytosol] + H [cytosol]
   Genes: gntP Closed in the default model.

103. Fructose transport via PEPPyr PTS f6p generating periplasm
   Phosphoenolpyruvate [cytosol] + D Fructose [periplasm] -> D Fructose 6 phosphate [cytosol] + Pyruvate [cytosol]
   Genes: manX and manY and manZ and ptsH and ptsI

104. D fructose transport via PEPPyr PTS periplasm
   Phosphoenolpyruvate [cytosol] + D Fructose [periplasm] -> D Fructose 1 phosphate [cytosol] + Pyruvate [cytosol]
   Genes: fruA and fruB and ptsH and ptsI

105. L fucose transport via proton symport periplasm
   L Fucose [periplasm] + H [periplasm] <-> L Fucose [cytosol] + H [cytosol]
   Genes: fucP Closed in the default model.

106. Fumarate transport via proton symport 2 H periplasm
   Fumarate [periplasm] + 2 H [periplasm] -> Fumarate [cytosol] + 2 H [cytosol]
   Genes: dctA Closed in the default model.

107. succinatefumarate antiporter periplasm
   Succinate [cytosol] + Fumarate [periplasm] <-> Fumarate [cytosol] + Succinate [periplasm]
   Genes: dcuB or dcuC or dcuA

108. succinate transport via proton symport 2 H periplasm
   2 H [periplasm] + Succinate [periplasm] -> 2 H [cytosol] + Succinate [cytosol]
   Genes: dctA Closed in the default model.

Subsystem: Transport  Inner Membrane